Terpenoid biosynthesis in Penicillium brasilianum (part 2 of 2)

Class: Secondary metabolite biosynthesis

Member: Austinoid biosynthesis clusters protein S, gene ausS, UniProt A0A0F7TN65
  Function: Part of the gene cluster B that mediates the biosynthesis of the fungal meroterpenoid acetoxydehydroaustin (PubMed:29076725). The first step of the pathway is the synthesis of 3,5-dimethylorsellinic acid by the polyketide synthase ausA (By similarity). 3,5-dimethylorsellinic acid is then prenylated by the polyprenyl transferase ausN (By similarity). Further epoxidation by the FAD-dependent monooxygenase ausM and cyclization by the probable terpene cyclase ausL lead to the formation of protoaustinoid A (By similarity). Protoaustinoid A is then oxidized to spiro-lactone preaustinoid A3 by the combined action of the FAD-binding monooxygenases ausB and ausC, and the dioxygenase ausE (By similarity). Acid-catalyzed keto-rearrangement and ring contraction of the tetraketide portion of preaustinoid A3 by ausJ lead to the formation of preaustinoid A4 (By similarity). The aldo-keto reductase ausK, with the help of ausH, is involved in the next step by transforming preaustinoid A4 into isoaustinone which is in turn hydroxylated by the P450 monooxygenase ausI to form austinolide (By similarity). The cytochrome P450 monooxygenase ausG then modifies austinolide to austinol (By similarity). Austinol is further acetylated to austin by the O-acetyltransferase ausP, which spontaneously changes to dehydroaustin (PubMed:29076725). The cytochrome P450 monooxygenase then converts dehydroaustin is into 7-dehydrodehydroaustin (PubMed:29076725). The hydroxylation catalyzed by ausR permits the second O-acetyltransferase ausQ to add an additional acetyl group to the molecule, leading to the formation of acetoxydehydroaustin (PubMed:29076725). Due to genetic rearrangements of the clusters and the subsequent loss of some enzymes, the end product of the Penicillium brasilianum austinoid biosynthesis clusters is acetoxydehydroaustin (PubMed:29076725). AusS is necessary for austinoids production and may play a possible function as a regulator (By similarity).
  Evidence for the pathway: curator inference (PMID:29076725)
Member: Short chain dehydrogenase ausX, gene ausX, UniProt A0A0F7U1Z1, EC 1.1.1.-
  Function: Short chain dehydrogenase; part of the gene cluster A that mediates the biosynthesis of the fungal meroterpenoid acetoxydehydroaustin (PubMed:29076725). The first step of the pathway is the synthesis of 3,5-dimethylorsellinic acid by the polyketide synthase ausA (By similarity). 3,5-dimethylorsellinic acid is then prenylated by the polyprenyl transferase ausN (By similarity). Further epoxidation by the FAD-dependent monooxygenase ausM and cyclization by the probable terpene cyclase ausL lead to the formation of protoaustinoid A (By similarity). Protoaustinoid A is then oxidized to spiro-lactone preaustinoid A3 by the combined action of the FAD-binding monooxygenases ausB and ausC, and the dioxygenase ausE (By similarity). Acid-catalyzed keto-rearrangement and ring contraction of the tetraketide portion of preaustinoid A3 by ausJ lead to the formation of preaustinoid A4 (By similarity). The aldo-keto reductase ausK, with the help of ausH, is involved in the next step by transforming preaustinoid A4 into isoaustinone which is in turn hydroxylated by the P450 monooxygenase ausI to form austinolide (By similarity). The cytochrome P450 monooxygenase ausG then modifies austinolide to austinol (By similarity). Austinol is further acetylated to austin by the O-acetyltransferase ausP, which spontaneously changes to dehydroaustin (PubMed:29076725). The cytochrome P450 monooxygenase then converts dehydroaustin is into 7-dehydrodehydroaustin (PubMed:29076725). The hydroxylation catalyzed by ausR permits the second O-acetyltransferase ausQ to add an additional acetyl group to the molecule, leading to the formation of acetoxydehydroaustin (PubMed:29076725). Due to genetic rearrangements of the clusters and the subsequent loss of some enzymes, the end product of the Penicillium brasilianum austinoid biosynthesis clusters is acetoxydehydroaustin (PubMed:29076725).
  Evidence for the pathway: curator inference (PMID:29076725)
Member: Terpene cyclase pbrA, gene pbrA, UniProt A0A0F7TWX5, EC 4.2.3.-
  Cofactors: Mg(2+)
  Function: Terpene cyclase; part of the gene cluster that mediates the biosynthesis of the sesquiterpenoid aspterric acid (AA), an inhibitor of dihydroxy-acid dehydratase (DHAD) effective as an herbicide (PubMed:39511739). PbrA cyclizes farnesyl diphosphate (FPP) to produce (-)-daucane (By similarity). The cytochrome P450 monooxygenase pbrBB then converts (-)-daucane into the alpha-epoxy carboxylate intermediate which is further converted into the tricyclic aspterric acid by the cytochrome P450 monooxygenase pbrC (By similarity).
  Evidence for the pathway: experimental (PMID:39511739)
Member: Cytochrome P450 monooxygenase pbrB, gene pbrB, UniProt A0A0F7U0K0, EC 1.-.-.-
  Cofactors: heme
  Location: Membrane; Single-pass membrane protein
  Function: Cytochrome P450 monooxygenase; part of the gene cluster that mediates the biosynthesis of the sesquiterpenoid aspterric acid (AA), an inhibitor of dihydroxy-acid dehydratase (DHAD) effective as an herbicide (PubMed:39511739). PbrB catalyzes the second step within the pathway and converts (-)-daucane produced by the terpene cyclase pbrA into an alpha-epoxy carboxylate intermediate which is further converted into the tricyclic aspterric acid by the cytochrome P450 monooxygenase pbrC (By similarity).
  Evidence for the pathway: experimental (PMID:39511739)
Member: Cytochrome P450 monooxygenase pbrC, gene pbrC, UniProt A0A0F7TZ11, EC 1.-.-.-
  Cofactors: heme
  Location: Membrane; Single-pass membrane protein
  Function: Cytochrome P450 monooxygenase; part of the gene cluster that mediates the biosynthesis of the sesquiterpenoid aspterric acid (AA), an inhibitor of dihydroxy-acid dehydratase (DHAD) effective as an herbicide (PubMed:39511739). PbrC catalyzes the third and last step within the pathway and converts the alpha-epoxy carboxylate intermediate produced by the cytochrome P450 monooxygenase pbrB from (-)daucane into the tricyclic aspterric acid (By similarity).
  Evidence for the pathway: experimental (PMID:39511739)
Member: Multifunctional dioxygenase prhA, gene prhA, UniProt A0A1E1FFL0, EC 1.14.11.-
  preaustinoid A1 + 2-oxoglutarate + O2 => berkeleyone B + succinate + CO2 + H2O [RHEA:65184] PMID:27602587, PMID:29317628
  berkeleyone B + 2-oxoglutarate + O2 => berkeleydione + succinate + CO2 + H2O [RHEA:65188] PMID:27602587
  preaustinoid A + 2 2-oxoglutarate + 2 O2 => berkeleytrione + 2 succinate + 2 CO2 + H2O [RHEA:65192] PMID:27602587
  Cofactors: Fe cation
  Evidence for the pathway: experimental (PMID:27602587, PMID:29317628)
Member: Cytochrome P450 monooxygenase prhB, gene prhB, UniProt A0A1E1FFM3, EC 1.-.-.-
  Cofactors: heme
  Location: Membrane; Multi-pass membrane protein
  Function: Cytochrome P450 monooxygenase; part of the gene cluster that mediates the biosynthesis of paraherquonin, a meroterpenoid with a unique, highly congested hexacyclic molecular architecture (PubMed:27602587). The first step of the pathway is the synthesis of 3,5-dimethylorsellinic acid (DMOA) by the polyketide synthase prhL (By similarity). Synthesis of DMOA is followed by farnesylation by the prenyltransferase prhE, methylesterification by the methyl-transferase prhM, epoxidation of the prenyl chain by the flavin-dependent monooxygenase prhF, and cyclization of the farnesyl moiety by the terpene cyclase prhH, to yield the tetracyclic intermediate, protoaustinoid A (By similarity). The short chain dehydrogenase prhI then oxidizes the C-3 alcohol group of the terpene cyclase product to transform protoaustinoid A into protoaustinoid B (PubMed:27602587). The FAD-binding monooxygenase prhJ catalyzes the oxidation of protoaustinoid B into preaustinoid A which is further oxidized into preaustinoid A1 by FAD-binding monooxygenase phrK (PubMed:27602587). Finally, prhA leads to berkeleydione via the berkeleyone B intermediate (PubMed:27602587, PubMed:29317628). PrhA is a multifunctional dioxygenase that first desaturates at C5-C6 to form berkeleyone B, followed by rearrangement of the A/B-ring to form the cycloheptadiene moiety in berkeleydione (PubMed:27602587, PubMed:29317628). Berkeleydione serves as the key intermediate for the biosynthesis of paraherquonin as well as many other meroterpenoids (Probable). The cytochrome P450 monooxygenases prhB, prhD, and prhN, as well as the isomerase prhC, are probably involved in the late stage of paraherquonin biosynthesis, after the production of berkeleydione (Probable). Especially prhC might be a multifunctional enzyme that catalyzes the D-ring expansion via intramolecular methoxy rearrangement, as well as the hydrolysis of the expanded D-ring (Probable).
  Evidence for the pathway: curator inference (PMID:27602587)
Member: Isomerase prhC, gene prhC, UniProt A0A1E1FFL1, EC 5.-.-.-
  Function: Isomerase; part of the gene cluster that mediates the biosynthesis of paraherquonin, a meroterpenoid with a unique, highly congested hexacyclic molecular architecture (PubMed:27602587). The first step of the pathway is the synthesis of 3,5-dimethylorsellinic acid (DMOA) by the polyketide synthase prhL (By similarity). Synthesis of DMOA is followed by farnesylation by the prenyltransferase prhE, methylesterification by the methyl-transferase prhM, epoxidation of the prenyl chain by the flavin-dependent monooxygenase prhF, and cyclization of the farnesyl moiety by the terpene cyclase prhH, to yield the tetracyclic intermediate, protoaustinoid A (By similarity). The short chain dehydrogenase prhI then oxidizes the C-3 alcohol group of the terpene cyclase product to transform protoaustinoid A into protoaustinoid B (PubMed:27602587). The FAD-binding monooxygenase prhJ catalyzes the oxidation of protoaustinoid B into preaustinoid A which is further oxidized into preaustinoid A1 by FAD-binding monooxygenase phrK (PubMed:27602587). Finally, prhA leads to berkeleydione via the berkeleyone B intermediate (PubMed:27602587, PubMed:29317628). PrhA is a multifunctional dioxygenase that first desaturates at C5-C6 to form berkeleyone B, followed by rearrangement of the A/B-ring to form the cycloheptadiene moiety in berkeleydione (PubMed:27602587, PubMed:29317628). Berkeleydione serves as the key intermediate for the biosynthesis of paraherquonin as well as many other meroterpenoids (Probable). The cytochrome P450 monooxygenases prhB, prhD, and prhN, as well as the isomerase prhC, are probably involved in the late stage of paraherquonin biosynthesis, after the production of berkeleydione (Probable). Especially prhC might be a multifunctional enzyme that catalyzes the D-ring expansion via intramolecular methoxy rearrangement, as well as the hydrolysis of the expanded D-ring (Probable).
  Evidence for the pathway: curator inference (PMID:27602587)
Member: Cytochrome P450 monooxygenase prhD, gene prhD, UniProt A0A1E1FFL4, EC 1.-.-.-
  Cofactors: heme
  Location: Membrane; Single-pass membrane protein
  Function: Cytochrome P450 monooxygenase; part of the gene cluster that mediates the biosynthesis of paraherquonin, a meroterpenoid with a unique, highly congested hexacyclic molecular architecture (PubMed:27602587). The first step of the pathway is the synthesis of 3,5-dimethylorsellinic acid (DMOA) by the polyketide synthase prhL (By similarity). Synthesis of DMOA is followed by farnesylation by the prenyltransferase prhE, methylesterification by the methyl-transferase prhM, epoxidation of the prenyl chain by the flavin-dependent monooxygenase prhF, and cyclization of the farnesyl moiety by the terpene cyclase prhH, to yield the tetracyclic intermediate, protoaustinoid A (By similarity). The short chain dehydrogenase prhI then oxidizes the C-3 alcohol group of the terpene cyclase product to transform protoaustinoid A into protoaustinoid B (PubMed:27602587). The FAD-binding monooxygenase prhJ catalyzes the oxidation of protoaustinoid B into preaustinoid A which is further oxidized into preaustinoid A1 by FAD-binding monooxygenase phrK (PubMed:27602587). Finally, prhA leads to berkeleydione via the berkeleyone B intermediate (PubMed:27602587, PubMed:29317628). PrhA is a multifunctional dioxygenase that first desaturates at C5-C6 to form berkeleyone B, followed by rearrangement of the A/B-ring to form the cycloheptadiene moiety in berkeleydione (PubMed:27602587, PubMed:29317628). Berkeleydione serves as the key intermediate for the biosynthesis of paraherquonin as well as many other meroterpenoids (Probable). The cytochrome P450 monooxygenases prhB, prhD, and prhN, as well as the isomerase prhC, are probably involved in the late stage of paraherquonin biosynthesis, after the production of berkeleydione (Probable). Especially prhC might be a multifunctional enzyme that catalyzes the D-ring expansion via intramolecular methoxy rearrangement, as well as the hydrolysis of the expanded D-ring (Probable).
  Evidence for the pathway: curator inference (PMID:27602587)
Member: Polyprenyl transferase prhE, gene prhE, UniProt A0A1E1FFM8, EC 2.5.1.-
  3,5-dimethylorsellinate + (2E,6E)-farnesyl diphosphate => (3R)-3-farnesyl-6-hydroxy-2,3,5-trimethyl-4-oxocyclohexa-1,5-diene-1-carboxylate + diphosphate + H(+) [RHEA:49632] PMID:27602587
  Cofactors: Mg(2+)
  Location: Membrane; Multi-pass membrane protein
  Function: Polyprenyl transferase; part of the gene cluster that mediates the biosynthesis of paraherquonin, a meroterpenoid with a unique, highly congested hexacyclic molecular architecture (PubMed:27602587). The first step of the pathway is the synthesis of 3,5-dimethylorsellinic acid (DMOA) by the polyketide synthase prhL (By similarity). Synthesis of DMOA is followed by farnesylation by the prenyltransferase prhE, methylesterification by the methyl-transferase prhM, epoxidation of the prenyl chain by the flavin-dependent monooxygenase prhF, and cyclization of the farnesyl moiety by the terpene cyclase prhH, to yield the tetracyclic intermediate, protoaustinoid A (By similarity). The short chain dehydrogenase prhI then oxidizes the C-3 alcohol group of the terpene cyclase product to transform protoaustinoid A into protoaustinoid B (PubMed:27602587). The FAD-binding monooxygenase prhJ catalyzes the oxidation of protoaustinoid B into preaustinoid A which is further oxidized into preaustinoid A1 by FAD-binding monooxygenase phrK (PubMed:27602587). Finally, prhA leads to berkeleydione via the berkeleyone B intermediate (PubMed:27602587, PubMed:29317628). PrhA is a multifunctional dioxygenase that first desaturates at C5-C6 to form berkeleyone B, followed by rearrangement of the A/B-ring to form the cycloheptadiene moiety in berkeleydione (PubMed:27602587, PubMed:29317628). Berkeleydione serves as the key intermediate for the biosynthesis of paraherquonin as well as many other meroterpenoids (Probable). The cytochrome P450 monooxygenases prhB, prhD, and prhN, as well as the isomerase prhC, are probably involved in the late stage of paraherquonin biosynthesis, after the production of berkeleydione (Probable). Especially prhC might be a multifunctional enzyme that catalyzes the D-ring expansion via intramolecular methoxy rearrangement, as well as the hydrolysis of the expanded D-ring (Probable).
  Evidence for the pathway: curator inference (PMID:27602587)
Member: FAD-dependent monooxygenase prhF, gene prhF, UniProt A0A1E1FFL6, EC 1.-.-.-
  Cofactors: FAD
  Location: Membrane; Single-pass membrane protein
  Function: FAD-dependent monooxygenase; part of the gene cluster that mediates the biosynthesis of paraherquonin, a meroterpenoid with a unique, highly congested hexacyclic molecular architecture (PubMed:27602587). The first step of the pathway is the synthesis of 3,5-dimethylorsellinic acid (DMOA) by the polyketide synthase prhL (By similarity). Synthesis of DMOA is followed by farnesylation by the prenyltransferase prhE, methylesterification by the methyl-transferase prhM, epoxidation of the prenyl chain by the flavin-dependent monooxygenase prhF, and cyclization of the farnesyl moiety by the terpene cyclase prhH, to yield the tetracyclic intermediate, protoaustinoid A (By similarity). The short chain dehydrogenase prhI then oxidizes the C-3 alcohol group of the terpene cyclase product to transform protoaustinoid A into protoaustinoid B (PubMed:27602587). The FAD-binding monooxygenase prhJ catalyzes the oxidation of protoaustinoid B into preaustinoid A which is further oxidized into preaustinoid A1 by FAD-binding monooxygenase phrK (PubMed:27602587). Finally, prhA leads to berkeleydione via the berkeleyone B intermediate (PubMed:27602587, PubMed:29317628). PrhA is a multifunctional dioxygenase that first desaturates at C5-C6 to form berkeleyone B, followed by rearrangement of the A/B-ring to form the cycloheptadiene moiety in berkeleydione (PubMed:27602587, PubMed:29317628). Berkeleydione serves as the key intermediate for the biosynthesis of paraherquonin as well as many other meroterpenoids (Probable). The cytochrome P450 monooxygenases prhB, prhD, and prhN, as well as the isomerase prhC, are probably involved in the late stage of paraherquonin biosynthesis, after the production of berkeleydione (Probable). Especially prhC might be a multifunctional enzyme that catalyzes the D-ring expansion via intramolecular methoxy rearrangement, as well as the hydrolysis of the expanded D-ring (Probable).
  Evidence for the pathway: curator inference (PMID:27602587)
Member: Terpene cyclase prhH, gene prhH, UniProt A0A1E1FFM9, EC 4.2.3.-
  Location: Membrane; Multi-pass membrane protein
  Function: Terpene cyclase; part of the gene cluster that mediates the biosynthesis of paraherquonin, a meroterpenoid with a unique, highly congested hexacyclic molecular architecture (PubMed:27602587). The first step of the pathway is the synthesis of 3,5-dimethylorsellinic acid (DMOA) by the polyketide synthase prhL (By similarity). Synthesis of DMOA is followed by farnesylation by the prenyltransferase prhE, methylesterification by the methyl-transferase prhM, epoxidation of the prenyl chain by the flavin-dependent monooxygenase prhF, and cyclization of the farnesyl moiety by the terpene cyclase prhH, to yield the tetracyclic intermediate, protoaustinoid A (By similarity). The short chain dehydrogenase prhI then oxidizes the C-3 alcohol group of the terpene cyclase product to transform protoaustinoid A into protoaustinoid B (PubMed:27602587). The FAD-binding monooxygenase prhJ catalyzes the oxidation of protoaustinoid B into preaustinoid A which is further oxidized into preaustinoid A1 by FAD-binding monooxygenase phrK (PubMed:27602587). Finally, prhA leads to berkeleydione via the berkeleyone B intermediate (PubMed:27602587, PubMed:29317628). PrhA is a multifunctional dioxygenase that first desaturates at C5-C6 to form berkeleyone B, followed by rearrangement of the A/B-ring to form the cycloheptadiene moiety in berkeleydione (PubMed:27602587, PubMed:29317628). Berkeleydione serves as the key intermediate for the biosynthesis of paraherquonin as well as many other meroterpenoids (Probable). The cytochrome P450 monooxygenases prhB, prhD, and prhN, as well as the isomerase prhC, are probably involved in the late stage of paraherquonin biosynthesis, after the production of berkeleydione (Probable). Especially prhC might be a multifunctional enzyme that catalyzes the D-ring expansion via intramolecular methoxy rearrangement, as well as the hydrolysis of the expanded D-ring (Probable).
  Evidence for the pathway: curator inference (PMID:27602587)
Member: Short chain dehydrogenase prhI, gene prhI, UniProt A0A1E1FFP5, EC 1.1.1.-
  protoaustinoid A + A => protoaustinoid B + AH2 [RHEA:65176] PMID:27602587
  Location: Membrane; Single-pass membrane protein
  Evidence for the pathway: experimental (PMID:27602587)
Member: FAD-binding monooxygenase prhJ, gene prhJ, UniProt A0A1E1FFN7, EC 1.14.13.-
  protoaustinoid B + AH2 + O2 => preaustinoid A + A + H2O [RHEA:65180] PMID:27602587
  Cofactors: FAD
  Function: FAD-binding monooxygenase; part of the gene cluster that mediates the biosynthesis of paraherquonin, a meroterpenoid with a unique, highly congested hexacyclic molecular architecture (PubMed:27602587). The first step of the pathway is the synthesis of 3,5-dimethylorsellinic acid (DMOA) by the polyketide synthase prhL (By similarity). Synthesis of DMOA is followed by farnesylation by the prenyltransferase prhE, methylesterification by the methyl-transferase prhM, epoxidation of the prenyl chain by the flavin-dependent monooxygenase prhF, and cyclization of the farnesyl moiety by the terpene cyclase prhH, to yield the tetracyclic intermediate, protoaustinoid A (By similarity). The short chain dehydrogenase prhI then oxidizes the C-3 alcohol group of the terpene cyclase product to transform protoaustinoid A into protoaustinoid B (PubMed:27602587). The FAD-binding monooxygenase prhJ catalyzes the oxidation of protoaustinoid B into preaustinoid A which is further oxidized into preaustinoid A1 by FAD-binding monooxygenase phrK (PubMed:27602587). Finally, prhA leads to berkeleydione via the berkeleyone B intermediate (PubMed:27602587, PubMed:29317628). PrhA is a multifunctional dioxygenase that first desaturates at C5-C6 to form berkeleyone B, followed by rearrangement of the A/B-ring to form the cycloheptadiene moiety in berkeleydione (PubMed:27602587, PubMed:29317628). Berkeleydione serves as the key intermediate for the biosynthesis of paraherquonin as well as many other meroterpenoids (Probable). The cytochrome P450 monooxygenases prhB, prhD, and prhN, as well as the isomerase prhC, are probably involved in the late stage of paraherquonin biosynthesis, after the production of berkeleydione (Probable). Especially prhC might be a multifunctional enzyme that catalyzes the D-ring expansion via intramolecular methoxy rearrangement, as well as the hydrolysis of the expanded D-ring (Probable).
  Evidence for the pathway: experimental (PMID:27602587)
Member: FAD-binding monooxygenase prhK, gene prhK, UniProt A0A1E1FFN4, EC 1.14.13.-
  preaustinoid A + AH2 + O2 => preaustinoid A1 + A + H2O [RHEA:65168] PMID:27602587
  Cofactors: FAD
  Location: Membrane; Single-pass membrane protein
  Evidence for the pathway: experimental (PMID:27602587)
Member: Non-reducing polyketide synthase prhL, gene prhL, UniProt A0A1E1FFN8, EC 2.3.1.-
  3 malonyl-CoA + acetyl-CoA + 2 S-adenosyl-L-methionine => 3,5-dimethylorsellinate + 2 S-adenosyl-L-homocysteine + 3 CO2 + 4 CoA [RHEA:49628]
  Evidence for the pathway: curator inference (PMID:27602587)
Member: Methyltransferase prhM, gene prhM, UniProt A0A1E1FFN5, EC 2.1.3.-
  Function: Methyltransferase; part of the gene cluster that mediates the biosynthesis of paraherquonin, a meroterpenoid with a unique, highly congested hexacyclic molecular architecture (PubMed:27602587). The first step of the pathway is the synthesis of 3,5-dimethylorsellinic acid (DMOA) by the polyketide synthase prhL (By similarity). Synthesis of DMOA is followed by farnesylation by the prenyltransferase prhE, methylesterification by the methyl-transferase prhM, epoxidation of the prenyl chain by the flavin-dependent monooxygenase prhF, and cyclization of the farnesyl moiety by the terpene cyclase prhH, to yield the tetracyclic intermediate, protoaustinoid A (By similarity). The short chain dehydrogenase prhI then oxidizes the C-3 alcohol group of the terpene cyclase product to transform protoaustinoid A into protoaustinoid B (PubMed:27602587). The FAD-binding monooxygenase prhJ catalyzes the oxidation of protoaustinoid B into preaustinoid A which is further oxidized into preaustinoid A1 by FAD-binding monooxygenase phrK (PubMed:27602587). Finally, prhA leads to berkeleydione via the berkeleyone B intermediate (PubMed:27602587, PubMed:29317628). PrhA is a multifunctional dioxygenase that first desaturates at C5-C6 to form berkeleyone B, followed by rearrangement of the A/B-ring to form the cycloheptadiene moiety in berkeleydione (PubMed:27602587, PubMed:29317628). Berkeleydione serves as the key intermediate for the biosynthesis of paraherquonin as well as many other meroterpenoids (Probable). The cytochrome P450 monooxygenases prhB, prhD, and prhN, as well as the isomerase prhC, are probably involved in the late stage of paraherquonin biosynthesis, after the production of berkeleydione (Probable). Especially prhC might be a multifunctional enzyme that catalyzes the D-ring expansion via intramolecular methoxy rearrangement, as well as the hydrolysis of the expanded D-ring (Probable).
  Evidence for the pathway: curator inference (PMID:27602587)
Member: Cytochrome P450 monooxygenase prhN, gene prhN, UniProt A0A1E1FFN3, EC 1.-.-.-
  Cofactors: heme
  Location: Membrane; Single-pass membrane protein
  Function: Cytochrome P450 monooxygenase; part of the gene cluster that mediates the biosynthesis of paraherquonin, a meroterpenoid with a unique, highly congested hexacyclic molecular architecture (PubMed:27602587). The first step of the pathway is the synthesis of 3,5-dimethylorsellinic acid (DMOA) by the polyketide synthase prhL (By similarity). Synthesis of DMOA is followed by farnesylation by the prenyltransferase prhE, methylesterification by the methyl-transferase prhM, epoxidation of the prenyl chain by the flavin-dependent monooxygenase prhF, and cyclization of the farnesyl moiety by the terpene cyclase prhH, to yield the tetracyclic intermediate, protoaustinoid A (By similarity). The short chain dehydrogenase prhI then oxidizes the C-3 alcohol group of the terpene cyclase product to transform protoaustinoid A into protoaustinoid B (PubMed:27602587). The FAD-binding monooxygenase prhJ catalyzes the oxidation of protoaustinoid B into preaustinoid A which is further oxidized into preaustinoid A1 by FAD-binding monooxygenase phrK (PubMed:27602587). Finally, prhA leads to berkeleydione via the berkeleyone B intermediate (PubMed:27602587, PubMed:29317628). PrhA is a multifunctional dioxygenase that first desaturates at C5-C6 to form berkeleyone B, followed by rearrangement of the A/B-ring to form the cycloheptadiene moiety in berkeleydione (PubMed:27602587, PubMed:29317628). Berkeleydione serves as the key intermediate for the biosynthesis of paraherquonin as well as many other meroterpenoids (Probable). The cytochrome P450 monooxygenases prhB, prhD, and prhN, as well as the isomerase prhC, are probably involved in the late stage of paraherquonin biosynthesis, after the production of berkeleydione (Probable). Especially prhC might be a multifunctional enzyme that catalyzes the D-ring expansion via intramolecular methoxy rearrangement, as well as the hydrolysis of the expanded D-ring (Probable).
  Evidence for the pathway: curator inference (PMID:27602587)
